Temsavir
KEGG drug group DG01860

Class:
* Metabolizing enzyme substrate
* DG01633  CYP3A/CYP3A4 substrate
* Transporter substrate
* DG01665  ABCB1 substrate
* DG01913  ABCG2 substrate
* Transporter inhibitor
* DG02862  ABCG2 inhibitor
* DG02865  SLCO1B1 inhibitor
* DG02907  SLCO1B3 inhibitor

Members:
* D10734  Temsavir (USAN/INN)
* D10707  Fostemsavir (USAN)
* D10708  Fostemsavir tromethamine (USAN)  <US>
